Reaction: (11Z, 13E)-icosa-11,13-dienoate + NADPH = abieta-7,13-dien-18-al + NADP(+) + H2O
Not balanced or not checked.
Compounds:
- (11Z, 13E)-icosa-11,13-dienoate (MNXM30428; metacycM:CPD-9843), C20H35O2, charge -1, SMILES CCCCCC/C=C/C=C\CCCCCCCCCC(=O)[O-]
- NADPH (MNXM738702; chebi:57783), C21H26N7O17P3, charge -4, SMILES NC(=O)C1=CN([C@@H]2O[C@H](COP(=O)([O-])OP(=O)([O-])OC[C@H]3O[C@@H](N4C=NC5=C4N=CN=C5N)[C@H](OP(=O)([O-])[O-])[C@@H]3O)[C@@H](O)[C@H]2O)C=CC1
- abieta-7,13-dien-18-al (MNXM490943; chebi:29509), C20H30O, charge 0, SMILES CC(C)C1=CC2=CC[C@@H]3[C@](C)(CCC[C@@]3(C)C=O)[C@H]2CC1
- NADP(+) (MNXM5; chebi:58349), C21H25N7O17P3, charge -3, SMILES NC(=O)C1=CC=C[N+]([C@@H]2O[C@H](COP(=O)([O-])OP(=O)([O-])OC[C@H]3O[C@@H](N4C=NC5=C4N=CN=C5N)[C@H](OP(=O)([O-])[O-])[C@@H]3O)[C@@H](O)[C@H]2O)=C1
- H2O (WATER; mnx:WATER), H2O, charge 0, SMILES [H]O[H]

The same reaction in each source database:
- ModelSEED: H2O + NADP + 4 H+ + Abietal = NADPH + (11Z,13E)-eicosadienoate

Names: aldehyde dehydrogenase [NAD(P)+]; ALDEHYDE-DEHYDROGENASE-NADORNOP+-RXN.c.metaexp.CPD-8693_CPD-9843_NADP_NADPH; ALDH; aldehyde:NAD(P)+ oxidoreductase; aldehyde dehydrogenase [NAD(P)(+)]
EC numbers: 1.2.1.5 (aldehyde dehydrogenase [NAD(P)(+)])
Source identifiers: ModelSEED rxn36597
MetaNetX MNXR181907
